RHEA:35463: lathosterol + NAD(+) = 5alpha-cholest-7-en-3-one + NADH + H(+)

Left side:
- lathosterol [5α-cholest-7-en-3β-ol]: CHEBI:17168; formula C27H46O, charge 0; SMILES CC(C)CCC[C@@H](C)[C@H]1CC[C@H]2C3=CC[C@H]4C[C@@H](O)CC[C@]4(C)[C@H]3CC[C@]12C
- NAD(+) [NAD(1−)]: CHEBI:57540; formula C21H26N7O14P2, charge -1; SMILES NC(=O)c1ccc[n+]([C@@H]2O[C@H](COP(=O)([O-])OP(=O)([O-])OC[C@H]3O[C@@H](n4cnc5c(N)ncnc54)[C@H](O)[C@@H]3O)[C@@H](O)[C@H]2O)c1
Right side:
- 5alpha-cholest-7-en-3-one [lathosterone]: CHEBI:71550; formula C27H44O, charge 0; SMILES CC(C)CCC[C@@H](C)[C@H]1CC[C@H]2C3=CC[C@H]4CC(=O)CC[C@]4(C)[C@H]3CC[C@]12C
- NADH [NADH(2−)]: CHEBI:57945; formula C21H27N7O14P2, charge -2; SMILES NC(=O)C1=CN([C@@H]2O[C@H](COP(=O)([O-])OP(=O)([O-])OC[C@H]3O[C@@H](n4cnc5c(N)ncnc54)[C@H](O)[C@@H]3O)[C@@H](O)[C@H]2O)C=CC1
- H(+) [hydron]: CHEBI:15378; formula H, charge 1; SMILES [H+]
Reaction SMILES (left to right): [H][C@@]12C/C=C3\[C@]([H])(CC[C@@]4(C)[C@@]3([H])CC[C@]4([H])[C@H](C)CCCC(C)C)[C@@]1(C)CC[C@H](O)C2.NC(=O)C1=CC=C[N+]([C@@H]2O[C@H](COP(=O)([O-])OP(=O)([O-])OC[C@H]3O[C@@H](N4C=NC5=C4N=CN=C5N)[C@H](O)[C@@H]3O)[C@@H](O)[C@H]2O)=C1>>[H][C@@]12C/C=C3\[C@]([H])(CC[C@@]4(C)[C@@]3([H])CC[C@]4([H])[C@H](C)CCCC(C)C)[C@@]1(C)CCC(=O)C2.NC(=O)C1=CN([C@@H]2O[C@H](COP(=O)([O-])OP(=O)([O-])OC[C@H]3O[C@@H](N4C=NC5=C4N=CN=C5N)[C@H](O)[C@@H]3O)[C@@H](O)[C@H]2O)C=CC1.[H+]
Status: approved, chemically balanced.
Gene Ontology function: GO:0004022 alcohol dehydrogenase (NAD+) activity
Specific form of: a secondary alcohol + NAD(+) = a ketone + NADH + H(+) (RHEA:10740)

Enzymes curated in Swiss-Prot (1 proteins, 1 organisms):
- Caenorhabditis elegans: dhs-16, 3beta-hydroxysteroid dehydrogenase dhs-16 (O16881; physiological direction left-to-right; experimental; PMID:22505847)

Literature: PMID:22505847, PMID:20178781
